Organism: Homo sapiens
Location: Nucleus; Chromosome
General function: Involved in DNA binding
Specific function: Core component of nucleosome. Nucleosomes wrap and compact DNA into chromatin, limiting DNA accessibility to the cellular machineries which require DNA as a template. Histones thereby play a central role in transcription regulation, DNA repair, DNA replication and chromosomal stability. DNA accessibility is regulated via a complex set of post-translational modifications of histones, also called histone code, and nucleosome remodeling
Domains: Histone (PF00125)

## Associated metabolites
Calcium

## Gene Ontology
Component: nucleosome; intracellular membrane-bounded organelle; protein-dna complex; nucleus; membrane-bounded organelle; organelle; macromolecular complex
Function: binding; dna binding; nucleic acid binding
Process: cellular component organization at cellular level; nucleosome organization; cellular process; organelle organization; chromosome organization; chromatin organization; nucleosome assembly

## References
PMID 15489334, PMID 16710414, PMID 18669648, PMID 19203578, PMID 15010469, PMID 18001824, PMID 18001825, PMID 19203579, PMID 12408966, PMID 15078818, PMID 15386022, PMID 15823041, PMID 16359901, PMID 16702407, PMID 16457589, PMID 16319397, PMID 15527963, PMID 1469070

Protein: Histone H2A type 2-C (gene HIST2H2AC, UniProt Q16777, HMDBP01943, locus 1q21.2); also called Histone H2A-GL101, Histone H2A/q